unm_swuv40b (ZFIN:ZDB-GENE-150729-35)
Organism: Danio rerio
Type: Gene Ontology causal activity model

Annotated activities:
- ZDB-GENE-150729-35 acts causally upstream of or within digestive tract development [mutant phenotype: PMID 25824031]
- ZDB-GENE-150729-35 acts causally upstream of or within liver development [mutant phenotype: PMID 25824031]